Cernuine
KEGG compound C09860

Properties:
* Formula: C16H26N2O
* Exact mass: 262.2045
* Mol weight: 262.39

Classification:
* Phytochemical compounds > Alkaloids > Alkaloids derived from lysine > Quinolizidine alkaloids

Cross-references:
* CAS: 6880-84-8
* PubChem: 12046
* ChEBI: 3560
* KNApSAcK: C00001935
* J-GLOBAL: J15.037A
